MIS12: pathway-derived functional interactions
Reactome functional interaction network. Organism: Homo sapiens.

MIS12 is acted on by [catalysis, same complex, shared input] PLK1.
MIS12 is acted on by [catalysis] CCNB1, CCNB2, CDK1, ESPL1.
MIS12 is functionally linked, without direction, to [same complex, same reaction, shared input] CDC42, DIAPH2.
MIS12 is functionally linked, without direction, to [same complex, shared input] AHCTF1, AURKB, B9D2, BIRC5, BUB1, BUB1B, BUB3, CDC20, CDCA5, CDCA8, CENPA, CENPC, CENPE, CENPF, CENPH, CENPI, CENPK, CENPL, CENPM, CENPN, CENPO, CENPP, CENPQ, CENPS, CENPT, CENPU, CKAP5, CLASP1, CLASP2, CLIP1, DSN1, DYNC1H1, DYNC1I1, DYNC1I2, DYNC1LI1, DYNC1LI2, DYNLL1, DYNLL2, EML4, ERCC6L, INCENP, ITGB3BP, KIF18A, KIF2A, KIF2B, KIF2C, KNL1, KNTC1, MAD1L1, MAD2L1, MAPRE1, NDC80, NDE1, NDEL1, NSL1, NUDC, NUF2, NUP107, NUP133, NUP160, NUP37, NUP43, NUP85, NUP98, PAFAH1B1, PDS5A, PDS5B, PMF1, PPP1CC, RAD21, RANBP2, RANGAP1, RCC2, RPS27, SEC13, SEH1L, SGO1, SGO2, SKA1, SKA2, SMC1A, SMC3, SPC24, SPC25, SPDL1, STAG1, STAG2, TAOK1, WAPL, XPO1, ZW10, ZWILCH, ZWINT.